Organism: Mus musculus
Source: PhosphoSitePlus regulatory sites

Modified sites with a known effect (1):
- Y222 phosphorylation: GTDADYEyEEITLER | domain MAGUK_N_PEST | function: phosphorylation | process: transcription, induced; signaling pathway regulation | note: p38A phosphorylation, TCR-dependent signaling pathway | PMID 25098293

Protein: Dlg1 (discs large MAGUK scaffold protein 1)
Protein type: Adaptor/scaffold; Motility/polarity/chemotaxis
UniProt: Q811D0
